Ortholog: prospore membrane adapter protein SPO71
KEGG ortholog K29021
Symbol: SPO71
